Histidine metabolism in Gloeocapsopsis dulcis
Subsystem of Moore2023 - Gloeocapsopsis dulcis model  (BioModels MODEL2303050001), a genome-scale metabolic model of Gloeocapsopsis dulcis. It holds 11 reactions.
The model assigns no subsystems; reactions are grouped by the KEGG pathway of their KEGG reaction, so a group may be only a fragment of its pathway.

reaction | equation | compartment | EC | gene rule | PMID
rxn02853_c0: Imidazole acetaldehyde:NAD+ oxidoreductase | H2O + NAD + Imidazole acetaldehyde -> NADH + 2 H+ + 4-Imidazoleacetate | cytosol | 1.2.1.3 | - | -
rxn00789_c0: 1-(5-phospho-D-ribosyl)-ATP:diphosphate phospho-alpha-D-ribosyl-transferase | ATP + PRPP -> PPi + H+ + Phosphoribosyl-ATP | cytosol | 2.4.2.17 | - | -
rxn02834_c0: Phosphoribosyl-ATP pyrophosphohydrolase | H2O + Phosphoribosyl-ATP -> PPi + 2 H+ + Phosphoribosyl-AMP | cytosol | 3.6.1.31 | - | -
rxn02835_c0: 1-(5-phospho-D-ribosyl)-AMP 1,6-hydrolase | H2O + Phosphoribosyl-AMP <-> phosphoribosylformiminoaicar-phosphate | cytosol | 3.5.4.19 | - | -
rxn03175_c0: N-(5'-Phospho-D-ribosylformimino)-5-amino-1- (5''-phospho-D-ribosyl)-4-imidazolecarboxamide ketol-isomerase | H+ + phosphoribosylformiminoaicar-phosphate <-> phosphoribulosylformimino-AICAR-phosphate | cytosol | 5.3.1.16 | - | -
rxn03135_c0: Imidazole-glycerol-3-phosphate synthase | L-Glutamine + phosphoribulosylformimino-AICAR-phosphate -> L-Glutamate + 2 H+ + D-erythro-imidazol-glycerol-phosphate + AICAR | cytosol | 2.4.2.-, 4.1.3.-, 4.3.2.10 | - | -
rxn02320_c0: 5-Amino-2-oxopentanoate:2-oxoglutarate aminotransferase | 2-Oxoglutarate + L-histidinol-phosphate <-> L-Glutamate + imidazole acetol-phosphate | cytosol | 2.6.1.9 | - | -
rxn02473_c0: D-erythro-1-(Imidazol-4-yl)glycerol 3-phosphate hydro-lyase | D-erythro-imidazol-glycerol-phosphate -> H2O + imidazole acetol-phosphate | cytosol | 4.2.1.19 | - | -
rxn02160_c0: L-Histidinol-phosphate phosphohydrolase | H2O + L-histidinol-phosphate -> Phosphate + L-Histidinol | cytosol | 3.1.3.15 | - | -
rxn02159_c0: L-Histidinol:NAD+ oxidoreductase | NAD + L-Histidinol <-> NADH + H+ + L-Histidinal | cytosol | 1.1.1.23 | - | -
rxn00863_c0: L-Histidinal:NAD+ oxidoreductase | H2O + NAD + L-Histidinal -> NADH + 2 H+ + L-Histidine | cytosol | 1.1.1.23 | - | -